HGFAC (HGF activator)
Signalling relations curated in SPIKE. Organism: Homo sapiens.

Interacts with: SPINT1 (IP) [PMID 16713569]